Organism: Homo sapiens

Regulation collected from pathway and interaction resources:
- Binding partners, no direction known: YWHAE [SPIKE; PMID 20936779]; YWHAZ [SPIKE; PMID 20936779]

Intercellular roles and location: intracellular

Target: RASAL3
Identifier: Q86YV0
Protein name: RAS protein activator like-3